One subsystem of Published model iAN840m, a genome-scale metabolic model of an organism that the file does not name: 12 reactions and 9 genes.
The model file names no subsystems; reactions are grouped by the subsystem or pathway that their identifiers have in BiGG, VMH, KEGG or MetaCyc, so a group may be only a fragment of its pathway.

reaction | equation | compartment | EC | gene rule | PMID
Acetyl CoA ACP transacylase | acyl carrier protein + Acetyl CoA ⇌ Acetyl ACP + CoA | cytosol | 2.3.1.-, 2.3.1.179, 2.3.1.180 | gapfilled | -
b ketoacyl synthase | Acetyl ACP + H_H + Malonyl acyl carrier protein → acyl carrier protein + Acetoacetyl ACP + CO2_CO2 | cytosol | 2.3.1.-, 2.3.1.179, 2.3.1.180 | fabB or fabF3 or fabF4 or fabH2 | -
Malonyl CoA ACP transacylase | acyl carrier protein + Malonyl CoA ⇌ CoA + Malonyl acyl carrier protein | cytosol | 2.3.1.-, 2.3.1.0, 2.3.1.39 | fabD1 or fabD2 | -
Fatty acid biosynthesis (n C12:0) | Acetoacetyl ACP + 14 H_H + 4 Malonyl acyl carrier protein + 10 Nicotinamide adenine dinucleotide phosphate reduced → 4 acyl carrier protein + 4 CO2_CO2 + Dodecanoyl ACP n C120ACP + 5 H2O_H2O + 10 NADP+ | cytosol | - | gapfilled | -
3 hydroxy myristoyl ACP synthesis | Dodecanoyl ACP n C120ACP + 2 H_H + Malonyl acyl carrier protein + Nicotinamide adenine dinucleotide phosphate reduced → R 3 Hydroxytetradecanoyl acyl carrier protein + acyl carrier protein + CO2_CO2 + NADP+ | cytosol | - | (fabB and fabG) or (fabB and fabG6) or (fabF3 and fabG) or (fabF3 and fabG6) or (fabF4 and fabG) or (fabF4 and fabG6) | -
Fatty acid biosynthesis (n C14:0) | Acetoacetyl ACP + 17 H_H + 5 Malonyl acyl carrier protein + 12 Nicotinamide adenine dinucleotide phosphate reduced → 5 acyl carrier protein + 5 CO2_CO2 + 6 H2O_H2O + Myristoyl ACP n C140ACP + 12 NADP+ | cytosol | - | gapfilled | -
Fatty acid biosynthesis (n C14:1) | Acetoacetyl ACP + 16 H_H + 5 Malonyl acyl carrier protein + 11 Nicotinamide adenine dinucleotide phosphate reduced → 5 acyl carrier protein + 5 CO2_CO2 + 6 H2O_H2O + 11 NADP+ + cis tetradec 7 enoyl acyl carrier protein n C141 | cytosol | - | gapfilled | -
Fatty acid biosynthesis (n C16:0) | Acetoacetyl ACP + 20 H_H + 6 Malonyl acyl carrier protein + 14 Nicotinamide adenine dinucleotide phosphate reduced → 6 acyl carrier protein + 6 CO2_CO2 + 7 H2O_H2O + 14 NADP+ + Palmitoyl ACP n C160ACP | cytosol | - | gapfilled | -
Fatty acid biosynthesis (n C16:1) | Acetoacetyl ACP + 19 H_H + 6 Malonyl acyl carrier protein + 13 Nicotinamide adenine dinucleotide phosphate reduced → 6 acyl carrier protein + 6 CO2_CO2 + 7 H2O_H2O + cis hexadec 9 enoyl acyl carrier protein n C161 + 13 NADP+ | cytosol | - | gapfilled | -
Fatty acid biosynthesis (n C18:1) | Acetoacetyl ACP + 22 H_H + 7 Malonyl acyl carrier protein + 15 Nicotinamide adenine dinucleotide phosphate reduced → 7 acyl carrier protein + 7 CO2_CO2 + 8 H2O_H2O + 15 NADP+ + cis octadec 11 enoyl acyl carrier protein n C181 | cytosol | - | gapfilled | -
b ketoacyl synthase | Acetyl CoA + H_H + Malonyl acyl carrier protein → Acetoacetyl ACP + CO2_CO2 + CoA | cytosol | 2.3.1.180 | fabH2 | -
Malonyl ACP decarboxylase | H_H + Malonyl acyl carrier protein → Acetyl ACP + CO2_CO2 | cytosol | 2.3.1, 4.1.1.87 | fabB or fabF3 | -

Subsystem: Membrane Lipid Metabolism